SEED subsystem: Valine degradation

Functional roles, each with the reactions it catalyses.

Methylmalonate-semialdehyde dehydrogenase (EC 1.2.1.27)
  rxn00501: NAD + CoA + 3-Oxopropanoate <=> NADH + CO2 + Acetyl-CoA
  rxn00671: NAD + CoA + 3-Oxo-2-methylpropanoate <=> NADH + CO2 + Propionyl-CoA
Branched-chain amino acid aminotransferase (EC 2.6.1.42)
  rxn00806: 2-Oxoglutarate + L-Leucine <=> L-Glutamate + 4MOP
  rxn00903: 2-Oxoglutarate + L-Valine <=> L-Glutamate + 3-Methyl-2-oxobutanoate
  rxn01575: 2-Oxoglutarate + L-Isoleucine <=> L-Glutamate + 3MOP
Branched-chain alpha-keto acid dehydrogenase, E1 component, alpha subunit (EC 1.2.4.4)
  rxn07430: TPP + H+ + 3-Methyl-2-oxobutanoate <=> CO2 + 2-Methyl-1-hydroxypropyl-TPP
  rxn07431: Lipoamide + 2-Methyl-1-hydroxypropyl-TPP <=> TPP + S-(2-Methylpropionyl)-dihydrolipoamide
  rxn07432: TPP + H+ + 4MOP <=> CO2 + 3-Methyl-1-hydroxybutyl-TPP
  rxn07433: Lipoamide + 3-Methyl-1-hydroxybutyl-TPP <=> TPP + H+ + S-(3-Methylbutanoyl)-dihydrolipoamide-E
  rxn07434: TPP + H+ + 3MOP <=> CO2 + 2-Methyl-1-hydroxybutyl-TPP
  rxn07435: Lipoamide + 2-Methyl-1-hydroxybutyl-TPP <=> TPP + H+ + S-(2-Methylbutanoyl)-dihydrolipoamide-E
Branched-chain alpha-keto acid dehydrogenase, E1 component, beta subunit (EC 1.2.4.4)
  rxn07430: TPP + H+ + 3-Methyl-2-oxobutanoate <=> CO2 + 2-Methyl-1-hydroxypropyl-TPP
  rxn07431: Lipoamide + 2-Methyl-1-hydroxypropyl-TPP <=> TPP + S-(2-Methylpropionyl)-dihydrolipoamide
  rxn07432: TPP + H+ + 4MOP <=> CO2 + 3-Methyl-1-hydroxybutyl-TPP
  rxn07433: Lipoamide + 3-Methyl-1-hydroxybutyl-TPP <=> TPP + H+ + S-(3-Methylbutanoyl)-dihydrolipoamide-E
  rxn07434: TPP + H+ + 3MOP <=> CO2 + 2-Methyl-1-hydroxybutyl-TPP
  rxn07435: Lipoamide + 2-Methyl-1-hydroxybutyl-TPP <=> TPP + H+ + S-(2-Methylbutanoyl)-dihydrolipoamide-E
Butyrate kinase (EC 2.7.2.7)
  rxn01236: ATP + Butyrate <=> ADP + Butanoylphosphate
phosphotransbutyrylase (EC 2.3.1.19)
  rxn00871: Phosphate + Butyryl-CoA <=> CoA + Butanoylphosphate
Dihydrolipoamide dehydrogenase of branched-chain alpha-keto acid dehydrogenase (EC 1.8.1.4)
  rxn01241: NAD + Dihydrolipoamide <=> NADH + H+ + Lipoamide
3-hydroxyacyl-CoA dehydrogenase (EC 1.1.1.35)
  rxn01451: NAD + (S)-3-Hydroxybutyryl-CoA <=> NADH + H+ + Acetoacetyl-CoA
  rxn01480: NAD + 3-Hydroxyisobutyrate <=> NADH + H+ + 3-Oxo-2-methylpropanoate
  rxn02933: NAD + 2-methyl-3-hydroxy-butyryl-CoA <=> NADH + H+ + 2-Methylacetoacetyl-CoA
  rxn03239: NAD + (S)-3-Hydroxyhexadecanoyl-CoA <=> NADH + H+ + 3-Oxopalmitoyl-CoA
  rxn03242: NAD + (S)-3-Hydroxydodecanoyl-CoA <=> NADH + H+ + 3-Oxododecanoyl-CoA
  rxn03244: NAD + (S)-Hydroxydecanoyl-CoA <=> NADH + H+ + 3-Oxodecanoyl-CoA
  rxn03246: NAD + (S)-Hydroxyoctanoyl-CoA <=> NADH + H+ + 3-Oxooctanoyl-CoA
  rxn03249: NAD + (S)-Hydroxyhexanoyl-CoA <=> NADH + H+ + 3-Oxohexanoyl-CoA
  rxn04750: NAD + (3S)-3-Hydroxyadipyl-CoA <=> NADH + H+ + 3-Oxoadipyl-CoA
  rxn06777: NAD + (S)-3-Hydroxytetradecanoyl-CoA <=> NADH + H+ + 3-Oxotetradecanoyl-CoA
Enoyl-CoA hydratase (EC 4.2.1.17)
  rxn02167: (S)-3-Hydroxybutyryl-CoA <=> H2O + Crotonyl-CoA
  rxn02181: 3-Hydroxypropanoyl-CoA <=> H2O + Acrylyl-CoA
  rxn02911: (S)-3-Hydroxydodecanoyl-CoA <=> H2O + (2E)-Dodecenoyl-CoA
  rxn02934: 2-methyl-3-hydroxy-butyryl-CoA <=> H2O + Tiglyl-CoA
  rxn02949: H2O + Methacrylyl-CoA <=> (S)-3-Hydroxyisobutyryl-CoA
  rxn03240: (S)-3-Hydroxyhexadecanoyl-CoA <=> H2O + (2E)-Hexadecenoyl-CoA
  rxn03241: (S)-3-Hydroxytetradecanoyl-CoA <=> H2O + (2E)-Tetradecenoyl-CoA
  rxn03245: (S)-Hydroxydecanoyl-CoA <=> H2O + (2E)-Decenoyl-CoA
  rxn03247: (S)-Hydroxyoctanoyl-CoA <=> H2O + (2E)-Octenoyl-CoA
Butyryl-CoA dehydrogenase (EC 1.3.99.2)
  rxn00868: NADH + H+ + Crotonyl-CoA => NAD + Butyryl-CoA
  rxn01923: O2 + 2 Isobutyryl-CoA => 2 H2O + 2 Methacrylyl-CoA
  rxn02268: O2 + 2 2-Methylbutyryl-CoA => 2 H2O + 2 Tiglyl-CoA
3-hydroxybutyryl-CoA dehydratase (EC 4.2.1.55)
  rxn02168: (R)-3-Hydroxybutanoyl-CoA <=> H2O + Crotonyl-CoA
Branched-chain acyl-CoA dehydrogenase (EC 1.3.99.12)
  rxn01924: FADH2 + Methacrylyl-CoA => FAD + Isobutyryl-CoA
  rxn02270: FADH2 + Tiglyl-CoA => FAD + 2-Methylbutyryl-CoA
Probable acyl-CoA dehydrogenase (EC 1.3.99.3)
  rxn01924: FADH2 + Methacrylyl-CoA => FAD + Isobutyryl-CoA
  rxn02270: FADH2 + Tiglyl-CoA => FAD + 2-Methylbutyryl-CoA
Dihydrolipoamide acyltransferase component of branched-chain alpha-keto acid dehydrogenase complex (EC 2.3.1.168)
  rxn01925: Dihydrolipoamide + Isobutyryl-CoA <=> CoA + S-(2-Methylpropionyl)-dihydrolipoamide
  rxn06335: Dihydrolipoamide + 2-Methylbutyryl-CoA <=> CoA + H+ + S-(2-Methylbutanoyl)-dihydrolipoamide-E
  rxn06586: Dihydrolipoamide + Isovaleryl-CoA <=> CoA + H+ + S-(3-Methylbutanoyl)-dihydrolipoamide-E
3-hydroxyisobutyrate dehydrogenase (EC 1.1.1.31)
  rxn01480: NAD + 3-Hydroxyisobutyrate <=> NADH + H+ + 3-Oxo-2-methylpropanoate
Lipoamide acyltransferase component of branched-chain alpha-keto acid dehydrogenase complex (EC 2.3.1.-)
  rxn01925: Dihydrolipoamide + Isobutyryl-CoA <=> CoA + S-(2-Methylpropionyl)-dihydrolipoamide
  rxn06335: Dihydrolipoamide + 2-Methylbutyryl-CoA <=> CoA + H+ + S-(2-Methylbutanoyl)-dihydrolipoamide-E
Enoyl-CoA hydratase [valine degradation] (EC 4.2.1.17)
  rxn02949: H2O + Methacrylyl-CoA <=> (S)-3-Hydroxyisobutyryl-CoA
3-hydroxyisobutyryl-CoA hydrolase (EC 3.1.2.4)
  rxn03433: H2O + (S)-3-Hydroxyisobutyryl-CoA => CoA + H+ + 3-Hydroxyisobutyrate

Class: Amino Acids and Derivatives > Branched-chain amino acids